Kinetic measurements of one enzymatic reaction
Crithidia fasciculata: glutathionylspermidine synthase (EC 6.3.1.8), GSP (P90518). Source: Trypanothione Synthesis in Crithidia Revisited (PMID 15537651).
  - forward direction; rate law Central complex mechanism; recombinant; pH 7.2, 25 °C; concentration(Spermidine) 0.01 M, kcat 4.2 s^-1, concentration(ATP) 0.0001 to 0.005 M, concentration(Reduced glutathione) 0.00018 to 0.001 M, Km(ATP) 5.2e-05 ± 1.7e-05 M, Km(Spermidine) 0.007424 ± 0.000461 M, Km(Reduced glutathione) 0.001175 ± 0.000562 M
Trypanosoma brucei: trypanothione synthase (EC 6.3.1.9), tryS (Q8IEX1). Source: Dissecting the catalytic mechanism of Trypanosoma brucei trypanothione synthetase by kinetic analysis and computational modeling (PMID 23814051).
  - forward direction; rate law Hyperbolic; recombinant; pH 7, 37 °C; concentration(Spermidine) 0 to 0.008 M, concentration(ATP) 0.0025 M, kcat 2.8 ± 0.1 s^-1, concentration(Reduced glutathione) 0.002 M, Km(Spermidine) 0.000687 ± 9e-05 M
  - forward direction; rate law Hyperbolic; recombinant; pH 8, 25 °C; Km(Spermidine) 9.2e-05 ± 2.5e-05 M, concentration(Reduced glutathione) 0.001 M, concentration(ATP) 0.0025 M, concentration(Spermidine) 0 to 0.02 M, kcat 1.8 ± 0.1 s^-1
  - forward direction; rate law Hyperbolic; recombinant; pH 8, 37 °C; concentration(ATP) 0.0025 M, Km(Spermidine) 0.000139 ± 1.4e-05 M, kcat 5.2 ± 0.2 s^-1, concentration(Spermidine) 0 to 0.02 M, concentration(Reduced glutathione) 0.001 M
  - forward direction; rate law Substrate inhibition; recombinant; pH 7, 37 °C; concentration(Reduced glutathione) 0 to 0.002 M, Km(Reduced glutathione) 6.9e-05 ± 5e-06 M, Ki(Reduced glutathione) 0.000849 ± 0.000115 M, concentration(Spermidine) 0 to 0.008 M, concentration(ATP) 0.0023 M, kcat 2.8 ± 0.1 s^-1
  - forward direction; rate law Substrate inhibition; recombinant; pH 8, 37 °C; concentration(ATP) 0.0023 M, kcat 5.2 ± 0.2 s^-1, concentration(Spermidine) 0 to 0.008 M, Ki(Reduced glutathione) 0.000332 ± 2.2e-05 M, concentration(Reduced glutathione) 0 to 0.002 M, Km(Reduced glutathione) 4.5e-05 ± 3e-06 M
  - forward direction; rate law Substrate inhibition; recombinant; pH 8, 25 °C; concentration(Reduced glutathione) 0 to 0.002 M, concentration(ATP) 0.0023 M, concentration(Spermidine) 0 to 0.008 M, Ki(Reduced glutathione) 0.000143 ± 2e-05 M, Km(Reduced glutathione) 3.2e-05 ± 4e-06 M, kcat 1.8 ± 0.1 s^-1
  - forward direction; rate law Hyperbolic; recombinant; pH 7, 37 °C; concentration(Spermidine) 0.008 M, concentration(ATP) 0 to 0.0025 M, Km(ATP) 1.8e-05 ± 4e-06 M, concentration(Reduced glutathione) 0.002 M
  - forward direction; rate law Hyperbolic; recombinant; pH 8, 25 °C; concentration(ATP) 0 to 0.0025 M, concentration(Reduced glutathione) 0.001 M, Km(ATP) 6.6e-06 ± 5e-07 M, concentration(Spermidine) 0.02 M
  - forward direction; rate law Hyperbolic; recombinant; pH 8, 37 °C; concentration(Reduced glutathione) 0.001 M, Km(ATP) 1e-05 ± 2e-06 M, concentration(Spermidine) 0.02 M, concentration(ATP) 0 to 0.0025 M
  - forward direction; inhibited by Reduced trypanothione; rate law Michaelis-Menten; recombinant; pH 7, 37 °C; concentration(Reduced trypanothione) 9e-05 M, Km(Spermidine) 0.0011 ± 0.0003 M, kcat 1.4 ± 0.1 s^-1, concentration(ATP) 0.0023 M, concentration(Reduced glutathione) 0.0002 M, concentration(Spermidine) 0 to 0.008 M
  - forward direction; inhibited by Reduced trypanothione; rate law Michaelis-Menten; recombinant; pH 7, 37 °C; Km(Spermidine) 0.0009 ± 0.0003 M, concentration(ATP) 0.0023 M, concentration(Reduced trypanothione) 0.00045 M, concentration(Spermidine) 0 to 0.008 M, concentration(Reduced glutathione) 0.0002 M, kcat 0.7 ± 0.1 s^-1
  - forward direction; rate law Michaelis-Menten; recombinant; pH 7, 37 °C; Km(Spermidine) 0.0014 ± 0.0002 M, kcat 2 ± 0.1 s^-1, concentration(Spermidine) 0 to 0.008 M, concentration(ATP) 0.0023 M, concentration(Reduced glutathione) 0.0002 M
  - forward direction; inhibited by Reduced trypanothione; rate law Uncompetitive inhibition; recombinant; pH 7, 37 °C; Ki(Reduced trypanothione) 0.000228 ± 0.000112 M, concentration(Reduced glutathione) 0.0002 M, concentration(Spermidine) 0 to 0.008 M, concentration(Reduced trypanothione) 0 to 0.00056 M, concentration(ATP) 0.0023 M
  - forward direction; inhibited by Reduced trypanothione; rate law Uncompetitive inhibition; recombinant; pH 7, 37 °C; concentration(Reduced glutathione) 0 to 0.002 M, concentration(Spermidine) 0.008 M, Ki(Reduced trypanothione) 0.000377 ± 6.4e-05 M, concentration(Reduced trypanothione) 0 to 0.00056 M, concentration(ATP) 0.0023 M
  - forward direction; rate law Hyperbolic; recombinant; pH 8, 25 °C; concentration(Spermidine) 0 to 0.02 M, concentration(Reduced glutathione) 0.001 M, kcat 0.13 ± 0.01 s^-1, concentration(ATP) 0.0021 M, Km(Spermidine) 9.2e-05 ± 2.5e-05 M
  - forward direction; rate law Hyperbolic; recombinant; pH 7, 25 °C; concentration(Spermidine) 0 to 0.02 M, Km(Spermidine) 0.000397 ± 7.2e-05 M, concentration(ATP) 0.0021 M, kcat 0.15 ± 0.01 s^-1, concentration(Reduced glutathione) 0.001 M
  - forward direction; rate law Hyperbolic; recombinant; pH 7, 25 °C; concentration(Reduced glutathione) 0.001 M, concentration(Spermidine) 0 to 0.02 M, Km(Spermidine) 0.000431 ± 4e-05 M, concentration(ATP) 0.0021 M, kcat 0.14 ± 0.01 s^-1
  - forward direction; rate law Hyperbolic; recombinant; pH 7, 25 °C; concentration(Reduced glutathione) 0.001 M, concentration(ATP) 0.0021 M, Km(Spermidine) 0.000545 ± 3.8e-05 M, concentration(Spermidine) 0 to 0.02 M, kcat 0.28 ± 0.01 s^-1
  - forward direction; rate law Hyperbolic; recombinant; pH 7, 37 °C; concentration(Spermidine) 0 to 0.02 M, concentration(ATP) 0.0021 M, kcat 1.01 ± 0.05 s^-1, Km(Spermidine) 0.000766 ± 7.7e-05 M, concentration(Reduced glutathione) 0.001 M
  - forward direction; inhibited by Reduced trypanothione; rate law Substrate inhibition; recombinant; pH 7, 37 °C; concentration(Reduced glutathione) 0 to 0.002 M, concentration(Reduced trypanothione) 0.0001 M, kcat 2.8 ± 0.1 s^-1, concentration(ATP) 0.0023 M, Km(Reduced glutathione) 6.9e-05 ± 5e-06 M, concentration(Spermidine) 0 to 0.008 M, Ki(Reduced glutathione) 0.0017 M
  - forward direction; inhibited by Reduced trypanothione; rate law Substrate inhibition; recombinant; pH 7, 37 °C; Ki(Reduced glutathione) 0.0045 M, concentration(Spermidine) 0 to 0.008 M, concentration(Reduced glutathione) 0 to 0.002 M, Km(Reduced glutathione) 6.9e-05 ± 5e-06 M, kcat 2.8 ± 0.1 s^-1, concentration(Reduced trypanothione) 0.00056 M, concentration(ATP) 0.0023 M

Reaction: ATP + Reduced glutathione + Spermidine <-> ADP + Phosphate + Glutathionylspermidine (SABIO-RK)
Pathways: Glutathione metabolism; Metabolic pathways
KEGG Reaction: R01917
MetaNetX Reaction: MNXR145130
Rhea Reaction: 21272
MetaCyc Reaction: GSPSYN-RXN